A lipid-related gene of Danio rerio (LIPID MAPS Proteome Database).

GO process: macromolecule biosynthetic process (IEA)
GO component: integral component of endoplasmic reticulum membrane (IEA)
Domains: Dolichol phosphate-mannose biosynthesis regulatory

Name of this entry: dpm2, dolichyl-phosphate mannosyltransferase polypeptide 2, regulatory subunit (Danio rerio).